MNXR135215: Polyvinyl-alcohol:(acceptor) oxidoreductase

Reaction: AH2 (MNXM1102421) + Oxidized polyvinyl alcohol (MNXM735582) = A (MNXM35) + PVA (MNXM734301)
Not balanced or not checked.
Compounds:
- AH2 (MNXM1102421; seedM:cpd11610)
- Oxidized polyvinyl alcohol (MNXM735582; seedM:cpd11819)
- A (MNXM35; chebi:13193), H4*, charge 0, SMILES [H][*]([H])([H])[H]
- PVA (MNXM734301; seedM:cpd11793)
EC numbers: 1.1.2.6 (polyvinyl alcohol dehydrogenase (cytochrome)); 1.1.99.23 (Transferred entry: 1.1.2.6)

The same reaction in each source database:
- ModelSEED rxn06320 (Polyvinyl-alcohol:(acceptor) oxidoreductase; R03136): A + PVA = AH2 + Oxidized polyvinyl alcohol
